l(2)k12914, lethal (2) k12914 (Drosophila melanogaster)

Lipid-related gene in the LIPID MAPS Proteome Database (LMP008892). Gene ID 34159. UniProt Q9VLM5.

Synonyms: BcDNA:RE23864; CG13393; Dmel\CG13393
Alternate names: CG13393-PA; l(2)k12914-PA; lethal (2) k12914
Map Location: 29C1-29B4
EC Number: 2.4.99.18
Catalytic Activity: Dolichyl diphosphooligosaccharide + [protein]- L-asparagine = dolichyl diphosphate + a glycoprotein with the oligosaccharide chain attached by N-beta-D-glycosyl linkage to a protein L-asparagine.
Function: Essential subunit of the N-oligosaccharyl transferase (OST) complex which catalyzes the transfer of a high mannose oligosaccharide from a lipid-linked oligosaccharide donor to an asparagine residue within an Asn-X-Ser/Thr consensus motif in nascent polypeptide chains. Possesses cell death-inhibiting activity. {ECO:0000250}.
Pathway: Protein modification; protein glycosylation.
Similarity: Belongs to the DAD/OST2 family. {ECO:0000305}.
Subcellular Location: Endoplasmic reticulum membrane {ECO:0000250}; Multi-pass membrane protein {ECO:0000250}.
Subunit: Component of the oligosaccharyltransferase (OST) complex. {ECO:0000250}.
KEGG pathways: N-Glycan biosynthesis; Protein processing in endoplasmic reticulum
GO function: dolichyl-diphosphooligosaccharide-protein glycotransferase activity (IEA)
GO process: apoptotic process (IEA); protein glycosylation (IEA)
GO component: integral component of membrane (IEA); oligosaccharyltransferase complex (IEA)
Domains: DAD/Ost2